Type: peptide

Targets:
- Interleukin-1 receptor, type I [IL1R1|IL1RAP] (antagonist, selective; human; PMID 8940020)
- Interleukin-2 receptor [IL2RA|IL2RB|IL2RG] (antagonist, selective; human; PMID 8940020)

Ligand: AF12198